Tph1 (MGI:MGI:98796)
Organism: Mus musculus
Type: Gene Ontology causal activity model

Annotated activities:
- Tph1 acts causally upstream of or within mammary gland alveolus development (results in development of mammary gland alveolus) [PMID 14960274]
- Tph1 acts causally upstream of or within bone remodeling [PMID 19041748]
- Tph1 acts causally upstream of or within positive regulation of fat cell differentiation [PMID 20719859]
- Tph1 has tryptophan 5-monooxygenase activity [PMID 2110547]
Other statements:
- Tph1 (located in cytoplasm) [PMID 23500099]